hsa-miR-6503-3p
Homo sapiens, miRTarBase

Content: experimentally tested microRNA to target interactions; genes are those of the organism named

Weak evidence from HITS-CLIP, PMID 19536157 (1):
RCC2

Weak evidence from HITS-CLIP, PMID 23824327 (1):
- OR6A2 (olfactory receptor family 6 subfamily A member 2)

Weak evidence from PAR-CLIP, PMID 20371350 (4):
- DLGAP3 (DLG associated protein 3)
- TMEM236 (transmembrane protein 236)
- ZNF425 (zinc finger protein 425)
- ZNF449 (zinc finger protein 449)

Weak evidence from PAR-CLIP, PMID 21572407 (4):
AKT1, ENTPD1, HNRNPC, PRSS21

Weak evidence from PAR-CLIP, PMID 22012620 (1):
HAUS3

Weak evidence from PAR-CLIP, PMID 22291592 (2):
- KCNJ6 (potassium inwardly rectifying channel subfamily J member 6)
- CSNK1G2 (casein kinase 1 gamma 2)

Weak evidence from PAR-CLIP, PMID 23592263 (2):
CACNA2D3, CSRNP2

Weak evidence from PAR-CLIP, PMID 24398324 (1):
- C6orf120 (chromosome 6 open reading frame 120)

Weak evidence from PAR-CLIP, PMID 26701625 (1):
- USP22 (ubiquitin specific peptidase 22)

Weak evidence from PAR-CLIP, PMID 27292025 (1):
GSTO1
